Gluconeogenesis in Cereibacter sphaeroides (strain ATCC 17023 / DSM 158 / JCM 6121 / CCUG 31486 / LMG 2827 / NBRC 12203 / NCIMB 8253 / ATH 2.4.1.) (Rhodobacter sphaeroides)

Class: Carbohydrate biosynthesis

Member: Phosphoenolpyruvate carboxykinase (ATP), gene pckA (RHOS4_02600), UniProt Q3J5V6, EC 4.1.1.49
  oxaloacetate + ATP = phosphoenolpyruvate + ADP + CO2 [RHEA:18617]
  Cofactors: Mn(2+)
  Location: Cytoplasm
  Evidence for the pathway: by sequence model
Member: Glucose-6-phosphate isomerase, gene pgi (RHOS4_13220), UniProt Q3J2U4, EC 5.3.1.9
  alpha-D-glucose 6-phosphate = beta-D-fructose 6-phosphate [RHEA:11816]
  Location: Cytoplasm
  Function: Catalyzes the reversible isomerization of glucose-6-phosphate to fructose-6-phosphate.
  Evidence for the pathway: by sequence model
